MNXR169954: reaction in the MetaNetX namespace

Reaction: UDP + deoxycholoyl-24-O-(beta-D-glucuronate) = UDP-alpha-D-glucuronate + deoxycholate
Mass and charge balanced.

The same reaction in each source database:
- Rhea 52948: deoxycholate + UDP-alpha-D-glucuronate = deoxycholoyl-24-O-(beta-D-glucuronate) + UDP
